PTAFR: innate immunity interactions
Curated in InnateDB. Organism: Homo sapiens.

- ARRB1 physically interacts with PTAFR (physical interaction). coimmunoprecipitation, leukocyte, blood, PMID 16709866; fluorescent resonance energy transfer, leukocyte, blood, PMID 16709866
- CLTC physically interacts with PTAFR (physical interaction). fluorescent resonance energy transfer, leukocyte, blood, PMID 16709866
- TYK2 physically interacts with PTAFR (physical interaction). anti tag coimmunoprecipitation, fibroblast, kidney, PMID 14500680; anti tag coimmunoprecipitation, fibroblast, kidney, PMID 11309383